alpha-tri-N-acetylchitotriose + H2O = beta-di-N-acetylchitobiose + N-acetyl-alpha-D-glucosamine
Rhea reaction RHEA:85207

Left side:
- alpha-tri-N-acetylchitotriose [N-acetyl-β-D-glucosaminyl-(1→4)-N-acetyl-β-D-glucosaminyl-(1→4)-N-acetyl-α-D-glucosamine]: CHEBI:234258; formula C24H41N3O16, charge 0; SMILES CC(=O)N[C@@H]1[C@@H](O)[C@H](O[C@@H]2O[C@H](CO)[C@@H](O[C@@H]3O[C@H](CO)[C@@H](O)[C@H](O)[C@H]3NC(C)=O)[C@H](O)[C@H]2NC(C)=O)[C@@H](CO)O[C@@H]1O
- H2O [water]: CHEBI:15377; formula H2O, charge 0; SMILES O
Right side:
- beta-di-N-acetylchitobiose [N-acetyl-β-D-glucosaminyl-(1→4)-N-acetyl-β-D-glucosamine]: CHEBI:50670; formula C16H28N2O11, charge 0; SMILES CC(=O)N[C@@H]1[C@@H](O)[C@H](O[C@@H]2O[C@H](CO)[C@@H](O)[C@H](O)[C@H]2NC(C)=O)[C@@H](CO)O[C@H]1O
- N-acetyl-alpha-D-glucosamine [N-acetyl-α-D-glucosamine]: CHEBI:44278; formula C8H15NO6, charge 0; SMILES CC(=O)N[C@@H]1[C@@H](O)[C@H](O)[C@@H](CO)O[C@@H]1O
Reaction SMILES (left to right): CC(=O)N[C@@H]1[C@@H](O)[C@H](O[C@@H]2O[C@H](CO)[C@@H](O[C@@H]3O[C@H](CO)[C@@H](O)[C@H](O)[C@H]3NC(C)=O)[C@H](O)[C@H]2NC(C)=O)[C@@H](CO)O[C@@H]1O.[H]O[H]>>CC(=O)N[C@@H]1[C@@H](O)[C@H](O[C@@H]2O[C@H](CO)[C@@H](O)[C@H](O)[C@H]2NC(C)=O)[C@@H](CO)O[C@H]1O.CC(=O)N[C@@H]1[C@@H](O)[C@H](O)[C@@H](CO)O[C@@H]1O
Status: approved, chemically balanced.
Specific form of: [(1->4)-N-acetyl-beta-D-glucosaminyl](n)-N-acetyl-alpha-D-glucosamine + H2O = [(1->4)-N-acetyl-beta-D-glucosaminyl](n) + N-acetyl-alpha-D-glucosamine (RHEA:85003)

Enzymes curated in Swiss-Prot (4 proteins, 4 organisms):
- Homo sapiens (Human): CTBS, Di-N-acetylchitobiase (Q01459; physiological direction left-to-right; experimental; PMID:16794344)
- Mus musculus (Mouse): Ctbs, Di-N-acetylchitobiase (Q8R242; physiological direction left-to-right; experimental; PMID:32799730)
- Bos taurus (Bovine): CTBS, Di-N-acetylchitobiase (Q01458; physiological direction left-to-right; by similarity)
- Rattus norvegicus (Rat): Ctbs, Di-N-acetylchitobiase (Q01460; physiological direction left-to-right; by similarity)

Literature: PMID:32799730, PMID:16794344
